benextramine
Rattus norvegicus, Comparative Toxicogenomics Database, MeSH C029998

Effects on cell and tissue processes:
- benextramine results in decreased vasoconstriction, in Iris (PMID 9457653)
